Left side:
- 4alpha-carboxyzymosterol [4α-carboxyzymosterol(1−)]: CHEBI:143575; formula C28H43O3, charge -1; SMILES CC(C)=CCC[C@@H](C)[C@H]1CC[C@H]2C3=C(CC[C@]12C)[C@@]1(C)CC[C@H](O)[C@@H](C(=O)[O-])[C@@H]1CC3
- NAD(+) [NAD(1−)]: CHEBI:57540; formula C21H26N7O14P2, charge -1; SMILES NC(=O)c1ccc[n+]([C@@H]2O[C@H](COP(=O)([O-])OP(=O)([O-])OC[C@H]3O[C@@H](n4cnc5c(N)ncnc54)[C@H](O)[C@@H]3O)[C@@H](O)[C@H]2O)c1
Right side:
- zymosterone: CHEBI:52386; formula C27H42O, charge 0; SMILES CC(C)=CCC[C@@H](C)[C@H]1CC[C@H]2C3=C(CC[C@]12C)[C@@]1(C)CCC(=O)C[C@@H]1CC3
- CO2 [carbon dioxide]: CHEBI:16526; formula CO2, charge 0; SMILES O=C=O
- NADH [NADH(2−)]: CHEBI:57945; formula C21H27N7O14P2, charge -2; SMILES NC(=O)C1=CN([C@@H]2O[C@H](COP(=O)([O-])OP(=O)([O-])OC[C@H]3O[C@@H](n4cnc5c(N)ncnc54)[C@H](O)[C@@H]3O)[C@@H](O)[C@H]2O)C=CC1
Reaction SMILES (left to right): [H][C@@]12CC[C@]([H])([C@H](C)CCC=C(C)C)[C@@]1(C)CCC1=C2CC[C@@]2([H])[C@H](C(=O)[O-])[C@@H](O)CC[C@]12C.NC(=O)C1=CC=C[N+]([C@@H]2O[C@H](COP(=O)([O-])OP(=O)([O-])OC[C@H]3O[C@@H](N4C=NC5=C4N=CN=C5N)[C@H](O)[C@@H]3O)[C@@H](O)[C@H]2O)=C1>>[H][C@@]12CCC3=C(CC[C@@]4(C)[C@@]3([H])CC[C@]4([H])[C@H](C)CCC=C(C)C)[C@@]1(C)CCC(=O)C2.O=C=O.NC(=O)C1=CN([C@@H]2O[C@H](COP(=O)([O-])OP(=O)([O-])OC[C@H]3O[C@@H](N4C=NC5=C4N=CN=C5N)[C@H](O)[C@@H]3O)[C@@H](O)[C@H]2O)C=CC1
Status: approved, chemically balanced.

Enzymes curated in Swiss-Prot (4 proteins, 4 organisms):
- Mus musculus (Mouse): Nsdhl, Sterol-4-alpha-carboxylate 3-dehydrogenase, decarboxylating (Q9R1J0; physiological direction left-to-right; experimental; PMID:14567972)
- Bos taurus (Bovine): NSDHL, Sterol-4-alpha-carboxylate 3-dehydrogenase, decarboxylating (Q3ZBE9; physiological direction left-to-right; by similarity)
- Homo sapiens (Human): NSDHL, Sterol-4-alpha-carboxylate 3-dehydrogenase, decarboxylating (Q15738; physiological direction left-to-right; by similarity)
- Rattus norvegicus (Rat): Nsdhl, Sterol-4-alpha-carboxylate 3-dehydrogenase, decarboxylating (Q5PPL3; physiological direction left-to-right; by similarity)

Literature: PMID:23583456, PMID:16246076, PMID:10369263, PMID:4394229, PMID:4401584

These participants make up RHEA:47164: 4alpha-carboxyzymosterol + NAD(+) = zymosterone + CO2 + NADH
